A KEGG ortholog group

[Functional classification]
  KEGG Orthology (KO) > Not Included in Pathway or Brite > Unclassified: signaling and cellular processes > Signaling proteins

This ortholog is insulin-like 4.
KEGG ortholog K22006
Symbol: INSL4

[Genes in model organisms]
  Homo sapiens (human): INSL4

[References]
  Chassin D et al. Cloning of a new member of the insulin gene superfamily (INSL4) expressed in human placenta. Genomics 29:465-70 (1995) PMID:8666396
